Relations of Homo sapiens CD274 in Comparative Toxicogenomics Database, through Pathway Commons
This database curates links between chemicals and genes. Its gene-to-gene pairs are inferred by rule, often only because both genes are linked to the same chemical, so the cited papers may not show a direct effect.

CD274 controls expression of CASP2 [PMID 29960019]; MCL1 [PMID 29960019]; PCNA [PMID 29960019]; THBS1 [PMID 29960019].
CD274 has its expression controlled by FGD5-AS1 [PMID 34520751]; IFNG; IL1B; MIR155HG [PMID 35438468]; NOG [PMID 27188386]; STAT3 [PMID 19088198, 29097600, 34953898]; TET3 [PMID 32894642]; WFDC21P [PMID 34953898].
CD274 is affected by (-)-demecolcine [PMID 23649840]; 1,4-phenylenediamine [PMID 20488241]; 1-chloro-2,4-dinitrobenzene [PMID 20488241, 28941582]; 2-(2-amino-3-methoxyphenyl)chromen-4-one [PMID 29960019]; 2-palmitoylglycerol [PMID 37199045]; 5-azacytidine [PMID 32894642]; 5-fluorouracil [PMID 17920123]; Arsenic Trioxide [PMID 32642412]; BKM120 [PMID 36139627]; CGP 52608 [PMID 28238834]; Dasatinib [PMID 20579391]; LY294002 [PMID 29960019]; Lactic Acid [PMID 30851411]; N(alpha)-methyl-L-tryptophan [PMID 31054353]; S-(1,2-dichlorovinyl)-L-cysteine [PMID 35811015]; Thyroxine [PMID 29960019]; Vincristine [PMID 23649840]; acetylsalicylic acid [PMID 11906190]; aflatoxin B1 [PMID 27153756]; all-trans-retinoic acid [PMID 33167477]; aripiprazole [PMID 31476115]; benzo[a]pyrene [PMID 22228805, 23735875, 32234424, 33245929, 34437932, 35870112]; bisphenol A [PMID 29275510]; butanal [PMID 26079696]; cadmium atom [PMID 21120746].
CD274 is affected by calcitriol [PMID 16002434, 21592394]; carboplatin [PMID 21765211, 27692344]; chloroquine [PMID 27692344]; chlorpromazine [PMID 31150782]; cinnamaldehyde [PMID 20488241, 23624239]; cisplatin [PMID 21765211, 27392435]; diallyl trisulfide [PMID 34995734]; dioxygen [PMID 22535156]; dorsomorphin [PMID 27188386]; doxorubicin [PMID 29803840]; ethyl methanesulfonate [PMID 23649840]; etoposide [PMID 17920123]; eugenol [PMID 23624239]; folic acid [PMID 24657277]; formaldehyde [PMID 23649840]; gemcitabine [PMID 32894642]; hydrogen peroxide [PMID 36368423]; indolin-2-one [PMID 36368423]; isoeugenol [PMID 20488241]; kojic acid [PMID 16595896]; leflunomide [PMID 28988120]; lipopolysaccharide [PMID 18192897, 25890327, 27339419, 35438468, 35811015]; malathion [PMID 37047231]; methotrexate [PMID 24657277]; methyl methanesulfonate [PMID 23649840].
CD274 is affected by mocetinostat [PMID 26775640]; nickel atom [PMID 23624239, 24768652, 25583101]; nickel sulfate [PMID 22714537, 25673294]; niclosamide [PMID 35115509]; oleanolic acid [PMID 32894642]; oxaliplatin [PMID 21765211]; ozone [PMID 31476115]; paclitaxel [PMID 17920123]; panobinostat [PMID 26775640]; paracetamol [PMID 29067470, 33387578]; pentanal [PMID 26079696]; platycodin D [PMID 31150782]; poly(ethylene glycol) [PMID 24888373]; protein kinase inhibitor [PMID 28003376]; sevoflurane [PMID 34018092]; silicon dioxide [PMID 25895662]; sodium arsenite [PMID 22714537, 34166680, 34953898]; sotorasib [PMID 36139627]; sunitinib [PMID 31533062]; testosterone [PMID 21592394]; thalidomide [PMID 34520751]; trametinib [PMID 36139627]; trichostatin A [PMID 26705709]; tubastatin A [PMID 26775640]; urethane [PMID 28818685].
CD274 is affected by valproic acid [PMID 26272509, 26705709, 27188386, 29154799]; zearalenone [PMID 27757495].
CD274 is in a complex with RORA; STAT3.